Organism: Homo sapiens

Components:
- EPOP (Elongin BC and Polycomb repressive complex 2-associated protein, UniProt A6NHQ4)
- PHF1 (PHD finger protein 1, UniProt O43189), 1 copy
- EED (Polycomb protein EED, UniProt O75530), 1 copy
- RBBP4 (Histone-binding protein RBBP4, UniProt Q09028), 1 copy
- SUZ12 (Polycomb protein SUZ12, UniProt Q15022)
- EZH1 (Histone-lysine N-methyltransferase EZH1, UniProt Q92800), 1 copy

EC: 2.1.1.356
Rhea reactions: RHEA:60292
PDB structures: 7KTP
EMDB maps: EMD-23025
Evidence: biological system reconstruction evidence based on inference from background scientific knowledge used in manual assertion (ECO:0005547)
References: PMID 33514705, PMID 35800061

Complex: Polycomb repressive complex 2.1, EZH1-RBBP4-PCL1-EPOP variant
Complex Portal accession: CPX-2317
Also called: ESC/E(Z) complex; PRC2.1 complex

Histone-lysine N-methyltransferase which trimethylates Lys-10 (H3K9me3) and Lys-28 on histone H3 (H3K27me3) leading to transcriptional silencing of genes critical for development and stem cell differentiation. Also mediates mono and dimethylation of H3K27. PRC2 is preferably targeted to CpG islands in cells. EZH1-containing PRC2 displays a high binding affinity towards nucleosomes and exhibits chromatin compaction activity. EPOP acts as a bridge between the PRC2 complex and the elongin BC E3 ubiquitin ligase complexes. This interaction is required to fine-tune the transcriptional status of polycomb group target genes in embryonic stem cells by restricting excessive activity of the PRC2 complex.

Properties: The core of PRC2 is organized into an upper catalytic lobe comprised of EZH1/2, EED, and the C-terminus of SUZ12, and a lower regulatory lobe containing RBBP4/7 and the N-terminus of SUZ12.

Gene Ontology: negative regulation of transcription by RNA polymerase II (GO:0000122); nucleus (GO:0005634); heterochromatin formation (GO:0031507); ESC/E(Z) complex (GO:0035098); histone methyltransferase activity (H3-K27 specific) (GO:0046976)